Curated chemical-gene interactions, Comparative Toxicogenomics Database
Organism: Rattus norvegicus

Interactions in context:
- [[Oxygen deficiency co-treated with Blood Glucose deficiency] results in increased susceptibility to the compound] which results in decreased expression of DNM1L protein (PMID 26116440)
- [[Oxygen deficiency co-treated with Blood Glucose deficiency] results in increased susceptibility to the compound] which results in decreased expression of MFF protein (PMID 26116440)

Compound: 6-(5-((cyclopropylamino)carbonyl)-3-fluoro-2-methylphenyl)-N-(2,2-dimethylprpyl)-3-pyridinecarboxamide (MeSH C543534)
